SLC11A1 (solute carrier family 11 (proton-coupled divalent metal ion transporters), member 1)
Signalling relations curated in SPIKE. Organism: Homo sapiens.

Upstream: SP1 activates (+) SLC11A1 by transcription regulation [Richer 2008, PMID 18786141]
Upstream: CEBPA activates (+) SLC11A1 by transcription regulation [Richer 2008, PMID 18786141]
Upstream: ELAVL1 activates (+) SLC11A1 by mrna stability [Xu 2005, PMID 16135804]